MNXR130871: lactoylglutathione lyase

Reaction: 4-Methoxyphenylglyoxal + glutathione = 4-Methoxy-S-mandelylglutathione
Not balanced or not checked.
EC numbers: 4.4.1.5 (lactoylglutathione lyase)

The same reaction in each source database:
- SABIO-RK 11871: Reduced glutathione + 4-Methoxyphenylglyoxal = 4-Methoxy-S-mandelylglutathione
